LncRNAs regulate angiogenesis through modulating multiple signaling pathways
Long noncoding RNAs, emerging and versatile regulators of tumor-induced angiogenesis. Jing Zhao, et al. Am J Cancer Res. 2019;9(7):1367-1381. PMC6682713, F1

LncRNAs regulate angiogenesis through modulating multiple signaling pathways. LncRNA PVT1 binds to and activates STAT3 pathway to drive VEGFA expression, or interacts with PRC2 complex to induce H3K37 chromosomal modification to repress ANGPTL4 expression. LncRNA TNK-AS1 exerts similar mechanism with PVT1 to elicit STAT3/VEGFA axis. LncRNA CamK-A associate with PNCK and degrade IkBα, thus stimulate NF-κb pathway to increase VEGFA expression. UBE2CP3 triggers ERK/HIF-1α/p70S6K cascade to elevate VEGFA levels. HULC regulates ESM1 expression via the PI3K/AKT/mTOR pathway. LncRNA ORA3A4 mediates angiogenesis by the AGGF1/AKT/mTOR axis. LncRNA CRNDE induce VEGFA and Ang-2 expression through activating mTOR pathway. The red arrows indicate the upregulation and the green arrow represents the downregulation.

Automatic matches of the figure's words to Homo sapiens gene names (unchecked): PVT1, UBE2CP3, HULC, AGGF1, PNCK, STAT3, HIF1A, MTOR, VEGFA, ANGPTL4
